Pathway figure: PYRIN domain in signal transduction
Paper: The PYRIN domain in signal transduction. C. Stehlik. Curr Protein Pept Sci. ;8(3):293-310. PMC4259900, F2
Automatic matches of the figure's words to Homo sapiens gene names (unchecked): PRY, SPG7, SPRY1, SPRY2, SPRY3, SPRY4, DCSTAMP, CASP1, CASP2, CASP4, CASP5, CASP6, CASP8, CASP9, CASP10, CASP12, CASP14, CASP3, CASP7, HLA-C, IL18, HADH, EVC2, APAF1, NFKB1

Caption: Signaling pathways involving PAN-family proteins. (A) In response to certain PAMPs, PAN-family proteins are activated (see below), which results in the recruitment of adapter proteins by PYRIN domain interaction. To date ASC is the only identified adapter protein that is recruited to these PAN-family protein complexes. Activated downstream effector pathways include NF-κB, MHC class I gene expression, and caspases that are either linked to apoptosis or inflammation. Some PAN-family proteins also recruit TUCAN (CARD8, Cardinal, NDPP1, KIAA0955), a protein implicated in the negative regulation of NF-κB, caspase-1, and caspase-9. However, it is feasible that in response to ligand-dependent PAN-family protein activation, TUCAN might be converted from an inhibitor to an activator of these pathways. Alternatively, TUCAN might provide a mechanism to fine-tune responses elicited by activated PAN-family proteins. (B) NAC (CARD7, DEFCAP, NALP1, CLR17.1) represents an exception, as it also contains a CARD, which allows direct recruitment of pro-caspase-5 by CARD-CARD interaction (D) or links to the apoptotic pathway via pro-caspase-2 and APAF-1. (C) Recruitment of ASC could also link NAC to NF-κB activation.
